An enzyme

Reaction
S-adenosyl-L-methionine + myo-inositol = S-adenosyl-L-homocysteine + 1D-4-O-methyl-myo-inositol

Reactions in KEGG
S-Adenosyl-L-methionine + myo-Inositol <=> S-Adenosyl-L-homocysteine + 4-O-Methyl-myo-inositol (R01190)

Substrates
S-adenosyl-L-methionine; myo-inositol

Products
S-adenosyl-L-homocysteine; 1D-4-O-methyl-myo-inositol

This enzyme is inositol 4-methyltransferase.
EC 2.1.1.129
Class: Transferases > Transferring one-carbon groups > Methyltransferases
Systematic name: S-adenosyl-L-methionine:1D-myo-inositol 4-methyltransferase
Also called: myo-inositol 4-O-methyltransferase; S-adenosyl-L-methionine:myo-inositol 4-O-methyltransferase; myo-inositol 6-O-methyltransferase

Comment
The enzyme from the rice bean Vigna umbellata (Fabaceae) is highly specific for S-adenosyl-L-methionine. The enzyme also methylates 1L-1,2,4/3,5-cyclohexanepentol, 2,4,6/3,5-pentahydroxycyclohexanone, D,L-2,3,4,6/5-pentacyclohexanone and 2,2'-anhydro-2-C-hydroxymethyl-myo-inositol, but at lower rates than that of myo-inositol.

Orthologs
inositol 4-methyltransferase (IMT1, K21549)

History
EC 2.1.1.129 created 1999 (EC 2.1.1.134 created 1999, incorporated 2002), modified 2002

References
Vernon DM and Bohnert HJ. A novel methyl transferase induced by osmotic stress in the facultative halophyte Mesembryanthemum crystallinum. EMBO J 11:2077-85 (1992) PMID:1600940
Wanek W and Richter A. Purification and characterization of myo-inositol 6-O-methyltransferase from Vigna umbellata Ohwi et Ohashi. Planta 197:427-434 (1995)
